Indole synthesis pathway in plants
Biodegradation and Biotransformation of Indole: Advances and Perspectives. Qiao Ma, et al. Front Microbiol. 2018;9:2625. PMC6221969, F2

Possible Homo sapiens genes, matched automatically to the figure's text: IGL, PRDX2
